A drug

[Properties]
Formula: C20H27NO2
Exact mass: 313.2042
Mol weight: 313.43

[Efficacy]
Narcotic antagonist

[Targets]
OPRK1

[Pathways of the targets]
Neuroactive ligand-receptor interaction (hsa04080)

[Class]
Neuropsychiatric agent
DG01564  Opioid receptor agonist
DG01562  kappa-Opioid receptor agonist

Name of this drug: Oxilorphan (USAN/INN)
KEGG drug D05299

[Classification]
Drug groups > Neuropsychiatric agent > DG01564  Opioid receptor agonist > DG01562  kappa-Opioid receptor agonist
Target-based classification of drugs > G Protein-coupled receptors > Rhodopsin family > Opioid > OPRK1

[Cross-references]
CAS: 42281-59-4
PubChem: 47207000
LigandBox: D05299
NIKKAJI: J16.433J
